A KEGG ortholog group

[Pathways]
* Biofilm formation - Escherichia coli (map02026)

This ortholog is poly-beta-1,6-N-acetyl-D-glucosamine N-deacetylase.
KEGG ortholog K11931
Symbol: pgaB
EC: 3.5.1.-

[Genes in model organisms]
* Escherichia coli K-12 MG1655: pgaB

[Cross-references]
* COG: COG0726

[References]
* Choi AH et al. The pgaABCD locus of Acinetobacter baumannii encodes the production of poly-beta-1-6-N-acetylglucosamine, which is critical for biofilm formation. J Bacteriol 191:5953-63 (2009) doi:10.1128/JB.00647-09
* Itoh Y et al. Roles of pgaABCD genes in synthesis, modification, and export of the Escherichia coli biofilm adhesin poly-beta-1,6-N-acetyl-D-glucosamine. J Bacteriol 190:3670-80 (2008) doi:10.1128/JB.01920-07
